# D3Z6H6
Organism: Mus musculus

Ligands in cell-cell communication lists:
Igfbp3 (Insulin-like growth factor-binding protein 3): listed by OmniPath ligrecextra; PMID 20353938